PRM2 (Homo sapiens): relations recorded in Comparative Toxicogenomics Database

PRM2 is affected by Resveratrol [PMID 23557933]; benzo[a]pyrene [PMID 27901495]; butanal [PMID 26079696]; cadmium atom [PMID 35301059]; carmustine [PMID 15980968]; valproic acid [PMID 29154799].